Nuclear membrane
Organism: Homo sapiens
Source: Membranome, membrane

Members (29):
A6NNC1, ADIG, CGRRF1, FAXC, MYORG, NMES1, NPIPB11, NPIPB12, NPIPB13, NPIPB15, NPIPB2, NPIPB3, NPIPB4, NPIPB5, NPIPB6, NPIPB7, NPIPB8, NPIPB9, NUP210, NUP210L, PLAAT1, POM121, POM121C, PTTG1IP, SEL1L3, SMCO4, SPAG4, SPATA31F1, TMCO2